Nucleotide-binding
Organism: Homo sapiens
Source: UniProt keyword, keyword

Members (1809):
1. AACS, AAK1, AARS1, AARS2, AASDH, AATK, ABCA1, ABCA10, ABCA12, ABCA13, ABCA2, ABCA3, ABCA4, ABCA5, ABCA6, ABCA7, ABCA8, ABCA9, ABCB1, ABCB10, ABCB11, ABCB4, ABCB5, ABCB6, ABCB7, ABCB8, ABCB9, ABCC1, ABCC10, ABCC11, ABCC12, ABCC2, ABCC3, ABCC4, ABCC5, ABCC6, ABCC8, ABCC9, ABCD1, ABCD2, ABCD3, ABCD4, ABCE1, ABCF1, ABCF2, ABCF3, ABCG1, ABCG2, ABCG4, ABCG5
2. ABL1, ABL2, ACACA, ACACB, ACLY, ACSBG1, ACSBG2, ACSF2, ACSF3, ACSL1, ACSL3, ACSL4, ACSL5, ACSL6, ACSM1, ACSM2A, ACSM2B, ACSM3, ACSM4, ACSM5, ACSM6, ACSS1, ACSS2, ACSS3, ACTA1, ACTA2, ACTB, ACTBL2, ACTC1, ACTG1, ACTG2, ACTR1A, ACTR1B, ACTR2, ACTR3, ACTR3B, ACTR3C, ACTR8, ACVR1, ACVR1B, ACVR1C, ACVR2A, ACVR2B, ACVRL1, ADCK1, ADCK2, ADCY1, ADCY10, ADCY2, ADCY3
3. ADCY4, ADCY5, ADCY6, ADCY7, ADCY8, ADCY9, ADK, ADSS1, ADSS2, AFG1L, AFG2A, AFG2B, AFG3L2, AGAP1, AGAP2, AGAP3, AGK, AK1, AK2, AK3, AK4, AK5, AK6, AK7, AK8, AK9, AKAP7, AKT1, AKT2, AKT3, ALDH18A1, ALDH1A1, ALK, AMHR2, ANKK1, APAF1, APLF, AQR, ARAF, ARF1, ARF3, ARF4, ARF5, ARF6, ARFRP1, ARHGAP35, ARL1, ARL10, ARL11, ARL13A
4. ARL13B, ARL14, ARL15, ARL16, ARL17A, ARL2, ARL3, ARL4A, ARL4C, ARL4D, ARL5A, ARL5B, ARL5C, ARL6, ARL8A, ARL8B, ARL9, ASCC3, ASNS, ASS1, ATAD1, ATAD2, ATAD2B, ATAD3A, ATAD3B, ATAD3C, ATAD5, ATL1, ATL2, ATL3, ATM, ATP10A, ATP10B, ATP10D, ATP11A, ATP11B, ATP11C, ATP12A, ATP13A1, ATP13A2, ATP13A3, ATP13A4, ATP13A5, ATP1A1, ATP1A2, ATP1A3, ATP1A4, ATP2A1, ATP2A2, ATP2A3
5. ATP2B1, ATP2B2, ATP2B3, ATP2B4, ATP2C1, ATP2C2, ATP4A, ATP5F1A, ATP5F1B, ATP6V1A, ATP6V1B1, ATP6V1B2, ATP7A, ATP7B, ATP8A1, ATP8A2, ATP8B1, ATP8B2, ATP8B3, ATP8B4, ATP9A, ATP9B, ATR, ATRX, AURKA, AURKB, AURKC, AXL, BAZ1B, BBS10, BCKDK, BCR, BCS1L, BLK, BLM, BMP2K, BMPR1A, BMPR1B, BMPR2, BMS1, BMX, BRAF, BRIP1, BRSK1, BRSK2, BTAF1, BTK, BUB1, BUB1B, C1GALT1
6. CACNA1B, CAD, CAMK1, CAMK1D, CAMK1G, CAMK2A, CAMK2B, CAMK2D, CAMK2G, CAMK4, CAMKK1, CAMKK2, CAPRIN1, CARNS1, CARS1, CARS2, CASK, CCT2, CCT3, CCT4, CCT5, CCT6A, CCT6B, CCT7, CCT8, CCT8L1P, CCT8L2, CDC123, CDC34, CDC42, CDC42BPA, CDC42BPB, CDC42BPG, CDC6, CDC7, CDK1, CDK10, CDK11A, CDK11B, CDK12, CDK13, CDK14, CDK15, CDK16, CDK17, CDK18, CDK19, CDK2, CDK20, CDK3
7. CDK4, CDK5, CDK6, CDK7, CDK8, CDK9, CDKL1, CDKL2, CDKL3, CDKL4, CDKL5, CENPE, CERK, CFTR, CGAS, CHD1, CHD1L, CHD2, CHD3, CHD4, CHD5, CHD6, CHD7, CHD8, CHD9, CHEK1, CHEK2, CHKA, CHKB, CHTF18, CHUK, CIITA, CILK1, CIT, CKB, CKM, CKMT1A, CKMT2, CLCN3, CLCN4, CLCN5, CLCN6, CLCN7, CLK1, CLK2, CLK3, CLK4, CLP1, CLPB, CLPX
8. CMPK1, CMPK2, CNBD2, CNGA1, CNGA2, CNGA3, CNGA4, CNGB1, CNGB3, COASY, COQ8A, COQ8B, CPLANE2, CPS1, CRACR2A, CRY1, CRY2, CSF1R, CSK, CSNK1A1, CSNK1A1L, CSNK1D, CSNK1E, CSNK1G1, CSNK1G2, CSNK1G3, CSNK2A1, CSNK2A2, CSNK2A3, CTPS1, CTPS2, CUL9, DAP3, DAPK1, DAPK2, DAPK3, DARS1, DARS2, DCAF1, DCAKD, DCK, DCLK1, DCLK2, DCLK3, DCTPP1, DDR1, DDR2, DDX1, DDX10, DDX11
9. DDX11L8, DDX12P, DDX17, DDX18, DDX19A, DDX19B, DDX20, DDX21, DDX23, DDX24, DDX25, DDX27, DDX28, DDX31, DDX39A, DDX39B, DDX3X, DDX3Y, DDX4, DDX41, DDX42, DDX43, DDX46, DDX47, DDX49, DDX5, DDX50, DDX51, DDX52, DDX53, DDX54, DDX55, DDX56, DDX59, DDX6, DDX60, DDX60L, DGKA, DGKB, DGKD, DGKE, DGKG, DGKH, DGKI, DGKK, DGKQ, DGKZ, DGUOK, DHRS11, DHX15
10. DHX16, DHX29, DHX30, DHX32, DHX33, DHX34, DHX35, DHX36, DHX37, DHX38, DHX40, DHX57, DHX58, DHX8, DHX9, DICER1, DIRAS1, DIRAS2, DIRAS3, DMC1, DMPK, DNA2, DNAH1, DNAH10, DNAH11, DNAH12, DNAH14, DNAH17, DNAH2, DNAH3, DNAH5, DNAH6, DNAH7, DNAH8, DNAH9, DNAJC27, DNM1, DNM1L, DNM2, DNM3, DPH6, DPYD, DQX1, DRG1, DRG2, DSTYK, DTYMK, DXO, DYNC1H1, DYNC1LI1
11. DYNC1LI2, DYNC2H1, DYRK1A, DYRK1B, DYRK2, DYRK3, DYRK4, EARS2, EEF1A1, EEF1A1P5, EEF1A2, EEF2, EEF2K, EEFSEC, EFL1, EFTUD2, EGFR, EHD1, EHD2, EHD3, EHD4, EIF2AK1, EIF2AK2, EIF2AK3, EIF2AK4, EIF2S3, EIF2S3B, EIF4A1, EIF4A2, EIF4A3, EIF5, EIF5B, ENTPD1, ENTPD2, ENTPD3, ENTPD8, EP400, EPHA1, EPHA10, EPHA2, EPHA3, EPHA4, EPHA5, EPHA6, EPHA7, EPHA8, EPHB1, EPHB2, EPHB3, EPHB4
12. EPHB6, EPRS1, ERAL1, ERAS, ERBB2, ERBB3, ERBB4, ERCC2, ERCC3, ERCC6, ERCC6L, ERCC6L2, ERN1, ERN2, ETNK1, ETNK2, FAM20B, FAM20C, FANCM, FARS2, FARSA, FARSB, FASTK, FBH1, FCSK, FER, FES, FGFR1, FGFR2, FGFR3, FGFR4, FGR, FHIT, FICD, FIGN, FIGNL1, FIGNL2, FLAD1, FLT1, FLT3, FLT4, FN3K, FN3KRP, FPGS, FPGT, FRK, FYN, G3BP1, GAK, GALK1
13. GALK2, GARS1, GART, GATB, GATC, GBP1, GBP2, GBP3, GBP4, GBP5, GBP6, GBP7, GCH1, GCK, GCLC, GDPGP1, GEM, GET3, GFM1, GFM2, GIMAP1, GIMAP2, GIMAP4, GIMAP5, GIMAP6, GIMAP7, GIMAP8, GIMD1, GK, GK2, GK3, GK5, GLUD1, GLUL, GLYCTK, GMPPB, GMPS, GNA11, GNA12, GNA13, GNA14, GNA15, GNAI1, GNAI2, GNAI3, GNAL, GNAO1, GNAQ, GNAS, GNAT1
14. GNAT2, GNAT3, GNAZ, GNE, GNL1, GNL2, GNL3, GNL3L, GPHN, GPN1, GPN2, GPN3, GPSM2, GRK1, GRK2, GRK3, GRK4, GRK5, GRK6, GRK7, GSK3A, GSK3B, GSPT1, GSPT2, GSS, GTPBP1, GTPBP10, GTPBP2, GTPBP3, GTPBP4, GTPBP6, GTPBP8, GUCY1A1, GUCY1A2, GUCY1B1, GUCY1B2, GUCY2C, GUCY2D, GUCY2F, GUF1, GUK1, GVINP1, H1-7, HARS1, HARS2, HASPIN, HBS1L, HCK, HCN1, HCN2
15. HCN3, HCN4, HDGF, HELB, HELLS, HELQ, HELZ, HELZ2, HFM1, HHAT, HINT1, HINT2, HINT3, HIPK1, HIPK2, HIPK3, HIPK4, HK1, HK2, HK3, HKDC1, HLCS, HLTF, HNRNPU, HPRT1, HRAS, HSP90AA1, HSP90AA2P, HSP90AA4P, HSP90AA5P, HSP90AB1, HSP90AB2P, HSP90AB3P, HSP90AB4P, HSP90B1, HSPA12A, HSPA12B, HSPA13, HSPA14, HSPA1A, HSPA1B, HSPA1L, HSPA2, HSPA4, HSPA4L, HSPA5, HSPA6, HSPA7, HSPA8, HSPA9
16. HSPD1, HSPH1, HUNK, HYOU1, IARS1, IARS2, IDE, IDH3G, IDNK, IFIH1, IFT22, IFT27, IGF1R, IGHMBP2, IKBKB, IKBKE, ILK, INO80, INSR, INSRR, IP6K1, IP6K2, IP6K3, IPMK, IPPK, IQCA1, IQCA1L, IRAK1, IRAK2, IRAK3, IRAK4, IRGC, IRGM, ITK, ITPA, ITPK1, ITPKA, ITPKB, ITPKC, ITPR1, ITPR2, JAK1, JAK2, JAK3, KALRN, KARS1, KATNA1, KATNAL1, KATNAL2, KCNJ1
17. KCNJ10, KCNJ11, KDR, KDSR, KHK, KIAA0232, KIF11, KIF12, KIF13A, KIF13B, KIF14, KIF15, KIF16B, KIF17, KIF18A, KIF18B, KIF19, KIF1A, KIF1B, KIF1C, KIF20A, KIF20B, KIF21A, KIF21B, KIF22, KIF23, KIF24, KIF25, KIF26A, KIF26B, KIF27, KIF28P, KIF2A, KIF2B, KIF2C, KIF3A, KIF3B, KIF3C, KIF4A, KIF4B, KIF5A, KIF5B, KIF5C, KIF6, KIF7, KIF9, KIFC1, KIFC2, KIFC3, KIT
18. KRAS, KSR1, KSR2, KTI12, L1RE1, LARS1, LARS2, LATS1, LATS2, LCK, LIG1, LIG3, LIG4, LIMK1, LIMK2, LMTK2, LMTK3, LONP1, LONP2, LRGUK, LRRK1, LRRK2, LSG1, LTK, LYN, MAB21L1, MAGI1, MAGI3, MAK, MAP2K1, MAP2K2, MAP2K3, MAP2K4, MAP2K5, MAP2K6, MAP2K7, MAP3K1, MAP3K10, MAP3K11, MAP3K12, MAP3K13, MAP3K14, MAP3K15, MAP3K19, MAP3K2, MAP3K20, MAP3K21, MAP3K3, MAP3K4, MAP3K5
19. MAP3K6, MAP3K7, MAP3K8, MAP3K9, MAP4K1, MAP4K2, MAP4K3, MAP4K4, MAP4K5, MAPK1, MAPK10, MAPK11, MAPK12, MAPK13, MAPK14, MAPK15, MAPK3, MAPK4, MAPK6, MAPK7, MAPK8, MAPK9, MAPKAPK2, MAPKAPK3, MAPKAPK5, MARK1, MARK2, MARK3, MARK4, MARS1, MARS2, MAST1, MAST2, MAST3, MAST4, MASTL, MAT1A, MAT2A, MATK, MCCC1, MCCC2, MCM2, MCM3, MCM4, MCM5, MCM6, MCM7, MCM8, MCM9, MDN1
20. MELK, MERTK, MET, MFHAS1, MFN1, MFN2, MIEF1, MINK1, MKI67, MKKS, MKNK1, MKNK2, MLH1, MLKL, MMAA, MMAB, MOCS1, MOCS2, MOCS3, MOK, MORC2, MOS, MOV10, MOV10L1, MPPED2, MRAS, MSH2, MSH3, MSH4, MSH5, MSH6, MST1R, MTG1, MTG2, MTHFD1, MTHFD1L, MTHFS, MTIF2, MTOR, MTPAP, MTREX, MUSK, MVD, MVK, MX1, MX2, MYH1, MYH10, MYH11, MYH13
21. MYH14, MYH15, MYH2, MYH3, MYH4, MYH6, MYH7, MYH7B, MYH8, MYH9, MYLK, MYLK2, MYLK3, MYLK4, MYO10, MYO15A, MYO15B, MYO16, MYO18A, MYO18B, MYO19, MYO1A, MYO1B, MYO1C, MYO1D, MYO1E, MYO1F, MYO1G, MYO1H, MYO3A, MYO3B, MYO5A, MYO5B, MYO5C, MYO6, MYO7A, MYO7B, MYO9A, MYO9B, N4BP2, NADK, NADK2, NADSYN1, NAGK, NAIP, NARS1, NARS2, NAT10, NAV2, NAXD
22. NAXE, NEK1, NEK10, NEK11, NEK2, NEK3, NEK4, NEK5, NEK6, NEK7, NEK8, NEK9, NIM1K, NIN, NKIRAS1, NKIRAS2, NLK, NLRC3, NLRC4, NLRC5, NLRP1, NLRP10, NLRP11, NLRP12, NLRP13, NLRP14, NLRP2, NLRP3, NLRP4, NLRP5, NLRP6, NLRP7, NLRP8, NLRP9, NLRX1, NME1, NME2, NME2P1, NME3, NME4, NME6, NMNAT1, NMNAT2, NMNAT3, NMRK1, NMRK2, NNT, NOA1, NOD1, NOD2
23. NOL9, NOLC1, NPR1, NPR2, NRAS, NRK, NSF, NT5C, NT5C1A, NT5C2, NT5C3A, NT5C3B, NT5E, NT5M, NTPCR, NTRK1, NTRK2, NTRK3, NUAK1, NUAK2, NUBP1, NUBP2, NUBPL, NUDT16, NUDT2, NUGGC, NVL, NWD1, OAS1, OAS2, OAS3, OBSCN, OLA1, OPA1, OPLAH, ORC1, ORC4, ORC5, OXSR1, P2RX1, P2RX2, P2RX3, P2RX4, P2RX7, P2RY1, PAICS, PAK1, PAK2, PAK3, PAK4
24. PAK5, PAK6, PALM3, PALS1, PAN3, PANK1, PANK2, PANK3, PANK4, PAPOLA, PAPOLB, PAPOLG, PAPSS1, PAPSS2, PARS2, PASK, PBK, PC, PCCA, PCCB, PCK1, PCK2, PDE10A, PDE2A, PDE5A, PDE6C, PDGFRA, PDGFRB, PDIK1L, PDK1, PDK2, PDK3, PDK4, PDPK1, PDPK2P, PDXK, PEBP1, PEX1, PEX6, PFAS, PFKFB1, PFKFB2, PFKFB3, PFKFB4, PFKL, PFKM, PFKP, PGK1, PGK2, PGS1
25. PHKG1, PHKG2, PI4K2A, PI4K2B, PI4KA, PI4KB, PIF1, PIK3C2A, PIK3C2B, PIK3C2G, PIK3C3, PIK3CA, PIK3CB, PIK3CD, PIK3CG, PIK3R4, PIKFYVE, PIM1, PIM2, PIM3, PINK1, PIP4K2A, PIP4K2B, PIP4K2C, PIP5K1A, PIP5K1B, PIP5K1C, PIP5KL1, PKDCC, PKLR, PKM, PKMYT1, PKN1, PKN2, PKN3, PLK1, PLK2, PLK3, PLK4, PMS2, PMVK, PNCK, PNKP, POLQ, POMK, POPDC1, POPDC3, POTEKP, PPCS, PPIP5K1
26. PPIP5K2, PRKAA1, PRKAA2, PRKACA, PRKACB, PRKACG, PRKAG1, PRKAG2, PRKAG3, PRKAR1A, PRKAR1B, PRKAR2A, PRKAR2B, PRKCA, PRKCB, PRKCD, PRKCE, PRKCG, PRKCH, PRKCI, PRKCQ, PRKCZ, PRKD1, PRKD2, PRKD3, PRKDC, PRKG1, PRKG2, PRKX, PRKY, PRP4K, PRPS1, PRPS1L1, PRPS2, PRTFDC1, PSKH1, PSKH2, PSMC1, PSMC2, PSMC3, PSMC4, PSMC5, PSMC6, PSTK, PTK2, PTK2B, PTK6, PTPA, PYGL, PYGM
27. QARS1, QRSL1, RAB10, RAB11A, RAB11B, RAB12, RAB13, RAB14, RAB15, RAB17, RAB18, RAB19, RAB1A, RAB1B, RAB1C, RAB20, RAB21, RAB22A, RAB23, RAB24, RAB25, RAB26, RAB27A, RAB27B, RAB28, RAB29, RAB2A, RAB2B, RAB30, RAB31, RAB32, RAB33A, RAB33B, RAB34, RAB35, RAB36, RAB37, RAB38, RAB39A, RAB39B, RAB3A, RAB3B, RAB3C, RAB3D, RAB40A, RAB40AL, RAB40B, RAB40C, RAB41, RAB42
28. RAB43, RAB44, RAB4A, RAB4B, RAB5A, RAB5B, RAB5C, RAB6A, RAB6B, RAB6C, RAB6D, RAB7A, RAB7B, RAB8A, RAB8B, RAB9A, RAB9B, RABL2A, RABL2B, RABL3, RABL6, RAC1, RAC2, RAC3, RAD17, RAD50, RAD51, RAD51B, RAD51C, RAD51D, RAD54B, RAD54L, RAD54L2, RAF1, RALA, RALB, RALBP1, RAN, RAP1A, RAP1B, RAP1BL, RAP2A, RAP2B, RAP2C, RAPGEF3, RAPGEF4, RARS1, RARS2, RASD1, RASD2
29. RASEF, RASL10A, RASL10B, RASL11A, RASL11B, RASL12, RBKS, RCC1L, RECQL, RECQL4, RECQL5, REM1, REM2, RERG, RERGL, RET, RFC1, RFC2, RFC4, RFC5, RFK, RHEB, RHEBL1, RHOA, RHOB, RHOBTB1, RHOBTB2, RHOBTB3, RHOC, RHOD, RHOF, RHOG, RHOH, RHOJ, RHOQ, RHOT1, RHOT2, RHOU, RHOV, RICTOR, RIGI, RIMKLA, RIMKLB, RIOK1, RIOK2, RIOK3, RIPK1, RIPK2, RIPK3, RIPK4
30. RIT1, RIT2, RLIG1, RNASEL, RND1, RND2, RND3, RNF112, RNF213, RNGTT, ROCK1, ROCK2, ROR1, ROR2, ROS1, RP2, RPS6KA1, RPS6KA2, RPS6KA3, RPS6KA4, RPS6KA5, RPS6KA6, RPS6KB1, RPS6KB2, RPS6KC1, RPS6KL1, RRAD, RRAGA, RRAGB, RRAGC, RRAGD, RRAS, RRAS2, RRM1, RSKR, RTCA, RTCB, RTEL1, RTKN, RTN4IP1, RUVBL1, RUVBL2, RYK, RYR1, SAMHD1, SAR1A, SAR1B, SARS1, SARS2, SBK1
31. SBK2, SBK3, SELENOO, SEPHS1, SEPHS2, SEPTIN1, SEPTIN10, SEPTIN11, SEPTIN12, SEPTIN14, SEPTIN2, SEPTIN3, SEPTIN4, SEPTIN5, SEPTIN6, SEPTIN7, SEPTIN8, SEPTIN9, SETX, SGK1, SGK2, SGK3, SHPK, SHPRH, SIK1, SIK2, SIK3, SKIC2, SLC12A3, SLC22A4, SLC22A5, SLC27A1, SLC27A2, SLC27A3, SLC27A4, SLC27A5, SLC27A6, SLFN11, SLFN13, SLFN14, SLFN5, SLFNL1, SLK, SMARCAD1, SMC1A, SMC1B, SMC2, SMC3, SMC4, SMC5
32. SMC6, SMG1, SNRK, SNRNP200, SPAG1, SPAST, SPEG, SPG7, SPHK1, SPHK2, SRC, SRCAP, SRMS, SRP54, SRPK1, SRPK2, SRPK3, SRPRA, SRPRB, SRR, SRXN1, ST8SIA2, STARD9, STING1, STK10, STK11, STK16, STK17A, STK17B, STK24, STK25, STK26, STK3, STK31, STK32A, STK32B, STK32C, STK33, STK35, STK36, STK38, STK38L, STK39, STK4, STK40, STKLD1, STRADA, STRADB, STYK1, SUCLA2
33. SUCLG1, SUCLG2, SUPV3L1, SYK, SYN3, TAF1, TAOK1, TAOK2, TAOK3, TAP1, TAP2, TARS1, TARS2, TARS3, TBK1, TCP1, TDRD12, TDRD9, TEC, TEK, TENT2, TENT4A, TENT4B, TEP1, TESK1, TESK2, TEX14, TGFBR1, TGFBR2, TGM2, THG1L, THRAP3, TIE1, TIMM44, TK1, TK2, TKFC, TLK1, TLK2, TNIK, TNK1, TNK2, TNNI3K, TOP2A, TOP2B, TOR1A, TOR1B, TOR2A, TOR3A, TOR4A
34. TP53RK, TPK1, TRAP1, TRIM23, TRIO, TRIP13, TRIT1, TRMU, TRNT1, TRPM4, TRPM6, TRPM7, TRPV1, TRPV4, TSSK1B, TSSK2, TSSK3, TSSK4, TSSK6, TTBK1, TTBK2, TTF2, TTK, TTL, TTLL1, TTLL10, TTLL11, TTLL12, TTLL13, TTLL2, TTLL3, TTLL4, TTLL5, TTLL6, TTLL7, TTLL8, TTLL9, TTN, TUBA1A, TUBA1B, TUBA1C, TUBA3C, TUBA3D, TUBA3E, TUBA4A, TUBA4B, TUBA8, TUBAL3, TUBB, TUBB1
35. TUBB2A, TUBB2B, TUBB3, TUBB4A, TUBB4B, TUBB6, TUBB8, TUBB8B, TUBD1, TUBE1, TUBG1, TUBG2, TUFM, TUT1, TWNK, TXK, TYK2, TYRO3, TYW1, TYW1B, UBA1, UBA2, UBA3, UBA5, UBA6, UBA7, UBE2A, UBE2B, UBE2C, UBE2D1, UBE2D2, UBE2D3, UBE2D4, UBE2E1, UBE2E2, UBE2E3, UBE2F, UBE2G1, UBE2G2, UBE2H, UBE2I, UBE2J1, UBE2J2, UBE2K, UBE2L3, UBE2L5, UBE2M, UBE2N, UBE2O, UBE2Q1
36. UBE2Q2, UBE2QL1, UBE2R2, UBE2S, UBE2T, UBE2U, UBE2W, UBE2Z, UCK1, UCK2, UCKL1, UHMK1, ULK1, ULK2, ULK3, ULK4, UPF1, UPRT, URGCP, VARS1, VARS2, VCP, VDAC1, VDAC2, VDAC3, VPS11, VPS4A, VPS4B, VRK1, VRK2, VRK3, VWA8, WARS1, WARS2, WEE1, WEE2, WNK1, WNK2, WNK3, WNK4, WRN, WRNIP1, XRCC3, XRCC5, XRCC6, XYLB, YARS1, YARS2, YES1, YME1L1
37. YTHDC2, ZAP70, ZGRF1, ZNG1A, ZNG1B, ZNG1C, ZNG1E, ZNG1F, ZRANB3